Pathway figure: Transcriptome and proteome profiling reveals stress-induced expression signatures of imiquimod-treated Tasmanian devil facial tumor disease (DFTD) cells
Paper: Transcriptome and proteome profiling reveals stress-induced expression signatures of imiquimod-treated Tasmanian devil facial tumor disease (DFTD) cells. Amanda L. Patchett, et al. Oncotarget. 2018 Mar 23;9(22):15895-15914. PMC5882306, F3
Automatic matches of the figure's words to Homo sapiens gene names (unchecked): SCAP, ATF6, TRAF2, JUP, XBP1, ATF4, GIP, CANX, CALR, HSPH1, BCL2, AMFR, VCP, EBP

Caption: C5065 DFT1 cells were treated with imiquimod at 60 μg/ml for 24 h. The transcriptome of treated and untreated cells was analysed by RNA-seq and IPA was used to predict canonical pathways regulated by imiquimod treatment. The significantly regulated canonical pathway ‘Unfolded protein response’ is shown. Up-regulated genes are coloured red and down-regulated genes are coloured blue.
